# hsa-miR-4652-5p

Organism: Mus musculus
Source: miRTarBase
Content: experimentally tested microRNA to target interactions; genes are those of the organism named

Weak evidence from HITS-CLIP聽, PMID 24038734 (1):
Tbc1d13
